iSFV_1184: Folate Metabolism
Organism: Shigella flexneri 5 str. 8401
9 reactions and 10 genes.

- Glycolaldehyde + H2O + NAD+ → Glycolate + 2 H+ + NADH in the cytosol. Glycolaldehyde dehydrogenase (EC 1.2.1.21), encoded by aldA [SFV_1791].
- 5-Formyltetrahydrofolate + H+ → H2O + 5,10-Methenyltetrahydrofolate in the cytosol. Aminomethyltransferase (EC 2.1.2.10), encoded by ygfA [SFV_2959].
- H2O + 5,10-Methenyltetrahydrofolate ⇌ 10-Formyltetrahydrofolate + H+ in the cytosol. Methenyltetrahydrofolate cyclohydrolase (EC 3.5.4.9, 1.5.1.15), encoded by folD [SFV_0487].
- 10-Formyltetrahydrofolate + H2O → Formate + H+ + 5,6,7,8-Tetrahydrofolate in the cytosol. Formyltetrahydrofolate deformylase (EC 3.5.1.10), encoded by purU [SFV_1245].
- ATP + Formate + 5,6,7,8-Tetrahydrofolate → 10-Formyltetrahydrofolate + ADP + Phosphate in the cytosol. Formate-tetrahydrofolate ligase (EC 6.3.4.3), no gene assigned.
- Glycine + NAD+ + 5,6,7,8-Tetrahydrofolate → CO2 + 5,10-Methylenetetrahydrofolate + NADH + Ammonium in the cytosol. Glycine Cleavage System (EC 1.4.4.2, 1.8.1.4, 2.1.2.10), encoded by gcvH [SFV_2952] and gcvP [SFV_2951] and gcvT [SFV_2953] and lpdA [SFV_0107].
- 5,10-Methylenetetrahydrofolate + NADP+ ⇌ 5,10-Methenyltetrahydrofolate + NADPH in the cytosol. Methylenetetrahydrofolate dehydrogenase (NADP) (EC 1.5.1.5), encoded by folD [SFV_0487].
- H2O + 5,10-Methenyltetrahydrofolate → 5-Formyltetrahydrofolate + H+ in the cytosol. Tetrahydrofolate aminomethyltransferase (EC 2.1.2.10), encoded by glyA [SFV_2599].
- 2 H+ + 5,10-Methylenetetrahydrofolate + NADH → 5-Methyltetrahydrofolate + NAD+ in the cytosol. 5,10-methylenetetrahydrofolate reductase (NADH) (EC 1.5.1.20), encoded by metF [SFV_4011].